Organism: Mus musculus

Ligands in cell-cell communication lists:
1. Glu (made or released through Gls+Slc17a6+Slc17a7+Slc17a8): listed by NeuronChatDB; Neurotransmitter
2. L-Glutamic acid: listed by MEBOCOST; metabolite receptor
3. Lrsam1 (E3 ubiquitin-protein ligase LRSAM1): listed by Yuzwa 2016

Receptor: Grik5
Protein name: Glutamate receptor ionotropic, kainate 5